Reaction: 3-(hydroxyamino)phenol hydroxymutase
KEGG reaction R09284

[Equation]
3-Hydroxyaminophenol <=> 4-Aminocatechol

[Compounds]
3-Hydroxyaminophenol (C14602, C6H7NO2)
4-Aminocatechol (C18351, C6H7NO2)

[Pathways]
Aminobenzoate degradation (map00627)
Microbial metabolism in diverse environments (map01120)

[Enzymes]
3-(hydroxyamino)phenol mutase (EC 5.4.4.3)

[Orthologs]
3-(hydroxyamino)phenol mutase (glnA, K20712)
